A KEGG ortholog group

## Pathways
* mTOR signaling pathway (map04150)

## Diseases
* Early infantile epileptic encephalopathy (H00606)
* Familial focal epilepsy with variable foci (H02214)

## Functional classification
* KEGG Orthology (KO) > Brite Hierarchies > Protein families: genetic information processing > Membrane trafficking
* Membrane trafficking > Autophagy > Other autophagy associated proteins > SEACIT/GATOR1 complex

The ortholog described above: SEA/GATOR complex protein SEA1/DEPDC5
KEGG ortholog K20404
Symbol: DEPDC5, SEA1

## Genes in model organisms
* Homo sapiens (human): DEPDC5
* Mus musculus (house mouse): Depdc5
* Drosophila melanogaster (fruit fly): Iml1
* Caenorhabditis elegans (nematode): T08A11.1
* Saccharomyces cerevisiae (budding yeast): IML1
* Rattus norvegicus (rat): Depdc5
* Danio rerio (zebrafish): depdc5
* Schizosaccharomyces pombe (fission yeast): iml1

## Cross-references
* GO: 0005096

## References
* Bar-Peled L et al. A Tumor suppressor complex with GAP activity for the Rag GTPases that signal amino acid sufficiency to mTORC1. Science 340:1100-6 (2013) doi:10.1126/science.1232044
